GH signalling
Organism: Mus musculus
Source: CellChatDB v2

Ligand -> receptor pairs (+ joins subunits):
Gh -> Ghr (secreted signaling; KEGG: mmu04060)
Gh -> Prlr (secreted signaling; PMID 23192981)

Ligand-side genes: Gh
Receptor genes: Ghr (Growth hormone receptor); Prlr (Prolactin receptor)